Automatic matches of the figure's words to Homo sapiens gene names (unchecked): ACER1, ACER2, ACER3, UGCG, ASAH1, ASAH2, SPHK1, SPHK2, GBA2, SGMS1, SGMS2, SMPD1, SMPD2, SGPP1, DEGS1

Caption: Synthesis of ceramide occurs via four different pathways (1) De-novo Synthesis (2) Salvage Pathway (3) Exogeneous CER recycling route and (4) Sphingomyelinase pathway. The enzymes responsible for synthesis in the different pathways are highlighted in red and the enzyme responsible for hydrolysis are highlighted in blue. Serine Palmitoyl Transferase (SPT); 3-Ketosphinganine Reductase (3-KSR); Dihydro-ceramide Synthase (DCS); Sphingolipid Delta (4)-Desaturase 1(DEGS1); UDP-Glucose Ceramide Glucosyltransferase (UGCG); Glucocerebrosidase (GAB2); Acid Ceramidase (ASAH1, ASAH2); Ceramide Synthase(CES); Sphingosine Kinase (SPHK1, SPHK2); Sphingosine-1-Phosphate Phosphatase 1 (SGPP1); Sphingosine-1-Phosphate Lyase (S-1-P-Lyase); Alkaline Ceramidase (ACER1, ACER2, ACER3); Acid Sphingomyelinase (SMPD1, SMPD2); Sphingomyelin Synthase (SGMS1, SGMS2).
Paper: Epidermal Lipids: Key Mediators of Atopic Dermatitis Pathogenesis. Nilika Bhattacharya, et al. Trends Mol Med. ;25(6):551-562. PMC6698381, Fig 3
Pathway figure: Pathways involved in sphingolipid metabolism
